iAM_Pb448: Transport, Lysosomal
Organism: Plasmodium berghei
3 reactions and 12 genes.
The model file names no subsystems; reactions are grouped by the subsystem or pathway that their identifiers have in BiGG, VMH, KEGG or MetaCyc, so a group may be only a fragment of its pathway.

1. Hydrogen peroxide lysosomal transport via diffusion
   Hydrogen peroxide [cytosol] <=> Hydrogen peroxide [lysosome]

2. H2O transport, lysosomal
   H2O [cytosol] <=> H2O [lysosome]

3. V-Type ATPase, H+ Transporting, Lysosomal
   ATP [cytosol] + H2O [cytosol] => ADP [cytosol] + H+ [lysosome] + Phosphate [cytosol]
   Genes: PBANKA_122380 and PBANKA_123400 and PBANKA_083530 and PBANKA_100380 and PBANKA_141040 and PBANKA_135500 and PBANKA_133840 and PBANKA_132810 and PBANKA_140510 and PBANKA_113100 and PBANKA_090890 and PBANKA_020720